Pathway: protoporphyrin-IX biosynthesis
Organism: Kluyveromyces lactis (strain ATCC 8585 / CBS 2359 / DSM 70799 / NBRC 1267 / NRRL Y-1140 / WM37) (Yeast) (Candida sphaerica)

Class: Porphyrin-containing compound metabolism

Sub-pathway: 5-aminolevulinate from glycine
Step 1 of 1: 5-aminolevulinate synthase, mitochondrial, gene HEM1 (KLLA0C15059g), UniProt P78698, EC 2.3.1.37
  succinyl-CoA + glycine + H(+) = 5-aminolevulinate + CO2 + CoA [RHEA:12921]
  Cofactors: pyridoxal 5'-phosphate
  Location: Mitochondrion matrix
  Evidence for the pathway: by similarity

Sub-pathway: coproporphyrinogen-III from 5-aminolevulinate
Step 2 of 4: Porphobilinogen deaminase, gene HEM3 (KLLA0C15147g), UniProt Q6CT60, EC 2.5.1.61
  4 porphobilinogen + H2O = hydroxymethylbilane + 4 NH4(+) [RHEA:13185]
  Cofactors: dipyrromethane
  Function: Tetrapolymerization of the monopyrrole PBG into the hydroxymethylbilane pre-uroporphyrinogen in several discrete steps.
